Reaction: Braun apolipoprotein (MNXM147441) [side 1] + Braun lipoprotein signal peptide (MNXM148978) [side 1] = Diglyceride Braun prolipoprotein (MNXM147466) [side 2] + H2O (WATER) [side 2]
Not balanced or not checked. Transport between compartments.
Compounds:
- Braun apolipoprotein (MNXM147441; biggM:apolpp)
- Braun lipoprotein signal peptide (MNXM148978; biggM:lpp_sp)
- Diglyceride Braun prolipoprotein (MNXM147466; biggM:diglyceride_prolpp)
- H2O (WATER; mnx:WATER), H2O, charge 0, SMILES [H]O[H]

The same reaction in each source database:
- BiGG: Braun apolipoprotein [periplasm] + Braun lipoprotein signal peptide [periplasm] = H2O H2O [cytosol] + Diglyceride Braun prolipoprotein [cytosol]

Names: Lpp signal peptidase - murein

Source identifiers: BiGG APOLPPS
MetaNetX MNXR95890
